Pathway figure: Ginsenosides alleviate liver fibrosis by suppressing HSC activation through multiple pathways
Paper: Ginsenosides: potential therapeutic agents against hepatic fibrosis. Zhengzheng Wu, et al. J Ginseng Res. 2026 Jul;50(4). PMC13324066, F2
Possible Homo sapiens genes, matched automatically to the figure's text: SMAD2, SMAD4, SMAD3, SMAD7, VDR, KEAP1, MTOR, CAT, LDHA

Caption: Ginsenosides alleviate liver fibrosis by suppressing HSC activation through multiple pathways. (1) Ginsenosides suppress HSC activation by attenuating TGF-β-SMAD signaling. ①Ginsenosides directly inhibit TGF-β binding to TGFR, therefore suppressing TGF-β-SMAD pathway activation. ②Ginsenosides upregulate miR-152 expression, which targets and suppresses DNMT1. Reduced DNMT1 decreases SMAD7 methylation, and thus inhibits SMAD7 ubiquitination and proteasomal degradation, ultimately preventing TGF-β-SMAD pathway activation. ③Ginsenosides bind to VDR and increase its interaction with SMAD3, which inhibits TGFR-mediated SMAD3 phosphorylation, leading to suppression of TGF-β-SMAD signaling. (2) Ginsenosides inhibit HSC activation through suppression of autophagy. Ginsenosides activate the PI3K-AKT-mTOR pathway to attenuate TGF-β- or LPS-induced HSC autophagy. (3) Ginsenosides inhibit HSC activation by mitigating oxidative stress. Ginsenosides suppress the activity of Keap1 which mediates Nrf2 ubiquitination and degradation, therefore increasing Nrf2 protein levels. Ginsenosides also inhibit SMAD2/3 phosphorylation which antagonizes Nrf2 activation. Increased Nrf2 levels and activation promote transcription of antioxidant enzymes, suppressing oxidative stress. (4) Ginsenosides inhibit HSC activation through modulation of cellular metabolism. Ginsenosides directly bind to GLS1 and LDHA and inhibit their activity, suppressing glutaminolysis and glycolysis, ultimately inducing HSC inactivation
